Organism: Shewanella baltica (strain OS223)

Sub-pathway: (R)-lactate from methylglyoxal
Step 2 of 2: Hydroxyacylglutathione hydrolase, gene gloB (Sbal223_2327), UniProt B8E5A2, EC 3.1.2.6
  an S-(2-hydroxyacyl)glutathione + H2O = a 2-hydroxy carboxylate + glutathione + H(+) [RHEA:21864]
  Cofactors: Zn(2+)
  Evidence for the pathway: by sequence model

Pathway: methylglyoxal degradation (secondary metabolite metabolism) in Shewanella baltica (strain OS223).
